NAD+ + 4-Trimethyl-ammonio-butanal + H2O = NADH + 4-Trimethyl-ammonio-butanoic acid ( Lysine degradation )

Organism: Homo sapiens
Source: INOH (Pathway Commons 12) MI0036028

Steps:

(1) Oxidation/reduction
Equation: H2O + 4-Trimethyl-ammonio-butanal + NAD+ <=> NADH + 4-Trimethyl-ammonio-butanoic acid
Location: cell
Catalysed by: ALDH2 | ALDH7A1 | ALDH1B1 | ALDH3A2 | ALDH1A2 | ALDH9A1 | ALDH1A1

Participating genes (7): ALDH1A1, ALDH1A2, ALDH1B1, ALDH2, ALDH3A2, ALDH7A1, ALDH9A1